Data on one enzyme class from the literature (BRENDA) (part 5 of 8)
Reaction: preferential cleavage: -/-Leu > -/-Phe

kcat:
- effect of various n-pentanal concentrations of turnover number; Bacillus thermoproteolyticus [Nurul Alam 1996]
- overview: turnover number of synthetic oligopeptides; Bacillus thermoproteolyticus [Hersh 1986]
- 0.006 s-1 for GFL (pH 8.0, 37°C, 5 M glycerol, product GF); Bacillus thermoproteolyticus [Ligne 1997]
- 0.013 s-1 for GFL (pH 8.0, 37°C, product GF); Bacillus thermoproteolyticus [Ligne 1997]
- 0.026 s-1 for GFL (pH 8.0, 37°C, 5 M glycerol, product FL); Bacillus thermoproteolyticus [Ligne 1997]
- 0.035 s-1 for GFS (pH 8.0, 37°C); Bacillus thermoproteolyticus [Ligne 1997]
- 0.045 s-1 for GFL (pH 8.0, 37°C, product FL); Bacillus thermoproteolyticus [Ligne 1997]
- 0.0463 s-1 for N,N'-diBoc-dityrosyl-(Phe-isoniazid)2 (pH 7.5, 37°C); Bacillus thermoproteolyticus [Kim 2015]
- 0.05 s-1 for GFS (pH 8.0, 37°C, 5 M glycerol); Bacillus thermoproteolyticus [Ligne 1997]
- 0.06 s-1 for GFA (pH 8.0, 37°C); Bacillus thermoproteolyticus [Ligne 1997]
- 0.07 s-1 for GFSA (pH 8.0, 37°C, product FSA); Bacillus thermoproteolyticus [Ligne 1997]
- 0.076 s-1 for GFA (pH 8.0, 37°C, 5 M glycerol); Bacillus thermoproteolyticus [Ligne 1997]
- 0.083 s-1 for leucine enkephalin (pH 6.8, 37°C, mutant R203M); Bacillus thermoproteolyticus [Marie-Claire 1997]
- 0.173 s-1 for GFSA (pH 8.0, 37°C, 5 M glycerol, product FSA); Bacillus thermoproteolyticus [Ligne 1997]
- 0.238 s-1 for N,N'-diBoc-dityrosyl-(Ile-isoniazid)2 (pH 7.5, 37°C); Bacillus thermoproteolyticus [Kim 2015]
- 0.3 s-1 for GFSA (pH 8.0, 37°C, product GF); Bacillus thermoproteolyticus [Ligne 1997]
- 0.3 s-1 for L-phenylalanine methyl ester (mutant enzyme F114A, at pH 7.5, at 25°C); Bacillus thermoproteolyticus [Kusano 2010a]
- 0.3 s-1 for N-carbobenzoxy-L-aspartic acid (mutant enzyme F114A, at pH 7.5, at 25°C); Bacillus thermoproteolyticus [Kusano 2010a]
- 0.37 s-1 for 5,6-carboxyfluorescein-PAGLAC(Cy5)-NH2 (pH 7.4, 30°C); Geobacillus stearothermophilus [Ripp 2018]
- 0.556 s-1 for N-(benzyloxycarbonyl)-L-Phe; Bacillus thermoproteolyticus [Nurul Alam 1996]
- 0.591 s-1 for GFSA (pH 8.0, 37°C, 5 M glycerol, product GF); Bacillus thermoproteolyticus [Ligne 1997]
- 0.7 s-1 for 5,6-carboxyfluorescein-PAGLAC(Alexa Fluor 647)-NH2 (pH 7.4, 30°C); Geobacillus stearothermophilus [Ripp 2018]
- 1.3 s-1 for L-phenylalanine methyl ester (wild type enzyme, at pH 7.5, at 25°C); Bacillus thermoproteolyticus [Kusano 2010a]
- 1.3 s-1 for N-carbobenzoxy-L-Asp-L-Phe methyl ester (pH 7.5, 25°C, recombinant mutant Q225A); Bacillus thermoproteolyticus [Tatsumi 2007]
- 1.3 s-1 for N-carbobenzoxy-L-aspartic acid (wild type enzyme, at pH 7.5, at 25°C); Bacillus thermoproteolyticus [Kusano 2010a]
- 1.4-1.7 s-1 for Dansyl-Gly-Phe-Ala (depending on assay method); Bacillus thermoproteolyticus [Yang 1994]
- 1.5 s-1 for N-carbobenzoxy-L-Asp-L-Phe-methyl ester (mutant enzyme F114A, at pH 7.5, at 25°C); Bacillus thermoproteolyticus [Kusano 2010a]
- 1.6 s-1 for N-carbobenzoxy-L-Asp-L-Phe methyl ester (pH 7.5, 25°C, recombinant mutant Q225V); Bacillus thermoproteolyticus [Tatsumi 2007]
- 1.69 s-1 for N-(benzyloxycarbonyl)-L-Phe; Bacillus thermoproteolyticus [Inagaki 1994]
- 10.5 s-1 for N-benzyloxycarbonyl-L-Asp-L-Phe-methyl ester (recombinant mutant G117E, pH 7.5, 25°C); Bacillus thermoproteolyticus [Menach 2010]
- 105 s-1 for N-benzyloxycarbonyl-Gly-L-Leu amide (recombinant mutant L155S/I156V, pH 7.0, 37°C); Bacillus sp. (in: Bacteria) [Matsumiya 2011]
- 12 s-1 for N-carbobenzoxy-L-aspartyl-L-phenylalanine methyl ester (purified recombinant mutant N116D, pH 7.5, 25°C); Bacillus thermoproteolyticus [Menach 2012]
- 12.3 s-1 for N-carbobenzoxy-L-Asp-L-Phe-methyl ester (mutant enzyme I168A, at pH 7.5, at 25°C); Bacillus thermoproteolyticus [Kusano 2010a]
- 13.58 s-1 for N-benzyloxycarbonyl-Gly-L-Leu amide (recombinant mutant L155A/I156V, pH 7.0, 37°C); Bacillus sp. (in: Bacteria) [Matsumiya 2011]
- 15.5 s-1 for N-carbobenzoxy-L-Asp-L-Phe methyl ester (mutant enzyme D150E/I168A, in 40 mM HEPES-NaOH buffer at pH 7.5 containing 10 mM CaCl2, at 25°C); Bacillus thermoproteolyticus [Kusano 2010b]
- 15.6 s-1 for N-carbobenzoxy-L-Asp-L-Phe methyl ester (mutant enzyme L144S/D150E/S53D, in 40 mM HEPES-NaOH buffer at pH 7.5 containing 10 mM CaCl2, at 25°C); Bacillus thermoproteolyticus [Kusano 2010b]
- 150 s-1 for N-carbobenzoxy-Gly-L-Leu-NH2 (mutant L155G, 37°C, pH 7.0); Bacillus thermoproteolyticus [Matsumiya 2004]
- 155.5 s-1 for leucine enkephalin (pH 7.4, 37°C, wild-type); Bacillus thermoproteolyticus [Marie-Claire 1998]
- 1555 s-1 for leucine enkephalin (pH 6.8, 37°C, wild-type); Bacillus thermoproteolyticus [Marie-Claire 1997]
- 156 s-1 for leucine enkephalin (pH 7.4, 37°C, wild-type); Bacillus thermoproteolyticus [Marie-Claire 1998]
- 1560 s-1 for leucine enkephalin (pH 6.8, 37°C, wild-type); Bacillus thermoproteolyticus [Marie-Claire 1997]
- 16.5 s-1 for N-carbobenzoxy-L-Asp-L-Phe methyl ester (mutant enzyme D150E, in 40 mM HEPES-NaOH buffer at pH 7.5 containing 10 mM CaCl2, at 25°C); Bacillus thermoproteolyticus [Kusano 2010b]
- 165 s-1 for N-benzyloxycarbonyl-Gly-L-Leu amide (recombinant mutant L155S, pH 7.0, 37°C); Bacillus sp. (in: Bacteria) [Matsumiya 2011]
- 165 s-1 for N-carbobenzoxy-Gly-L-Leu-NH2 (mutant L155S, 37°C, pH 7.0); Bacillus thermoproteolyticus [Matsumiya 2004]
- 17 s-1 for N-carbobenzoxy-L-Asp-L-Phe methyl ester (mutant enzyme L144S/D150E, in 40 mM HEPES-NaOH buffer at pH 7.5 containing 10 mM CaCl2, at 25°C); Bacillus thermoproteolyticus [Kusano 2010b]
- 17.1 s-1 for N-carbobenzoxy-L-Asp-L-Phe-methyl ester (mutant enzyme N227H, at pH 7.5, at 25°C); Bacillus thermoproteolyticus [Kusano 2010a]
- 2.1 s-1 for L-phenylalanine methyl ester (mutant enzyme D150A, at pH 7.5, at 25°C); Bacillus thermoproteolyticus [Kusano 2010a]
- 2.1 s-1 for N-carbobenzoxy-L-aspartic acid (mutant enzyme D150A, at pH 7.5, at 25°C); Bacillus thermoproteolyticus [Kusano 2010a]
- 2.3 s-1 for L-phenylalanine methyl ester (mutant enzyme N227H, at pH 7.5, at 25°C); Bacillus thermoproteolyticus [Kusano 2010a]
- 2.3 s-1 for N-carbobenzoxy-L-aspartic acid (mutant enzyme N227H, at pH 7.5, at 25°C); Bacillus thermoproteolyticus [Kusano 2010a]
- 2.36 s-1 for (7-methoxycoumarin-4yl) acetyl-L-Pro-L-Leu-Gly-L-Leu-[N3-(2,4-dinitrophenyl)-L-2,3-diamino-propionyl]-L-Ala-L-Arg-NH2 (pH and temperature not specified in the publication); Bacillus thermoproteolyticus [Marguerre 2009]
- 2.5 s-1 for L-phenylalanine methyl ester (mutant enzyme D150E, at pH 7.5, at 25°C); Bacillus thermoproteolyticus [Kusano 2010a]
- 2.5 s-1 for N-carbobenzoxy-L-aspartic acid (mutant enzyme D150E, at pH 7.5, at 25°C); Bacillus thermoproteolyticus [Kusano 2010a]
- 2.6 s-1 for (europium(III) complex of a modified terpyridine)-K1K2K2GFSAK2K-black hole quencher 2 (pH and temperature not specified in the publication); Bacillus thermoproteolyticus [Marguerre 2009]
- 2.94 s-1 for leucine enkephalin (pH 6.8, 37°C, mutant D170A); Bacillus thermoproteolyticus [Marie-Claire 1997]
- 2.94 s-1 for leucine enkephalin (pH 7.4, 37°C, mutant Y157F); Bacillus thermoproteolyticus [Marie-Claire 1998]
- 2.96 s-1 for 5,6-carboxyfluorescein-PVAGLAGC(Cy5)-NH2 (pH 7.4, 30°C); Geobacillus stearothermophilus [Ripp 2018]
- 20.5 s-1 for N-carbobenzoxy-L-Asp-L-Phe-methyl ester (mutant enzyme D150E, at pH 7.5, at 25°C); Bacillus thermoproteolyticus [Kusano 2010a]
- 23.3 s-1 for N-carbobenzoxy-Gly-L-Leu-NH2 (mutant L155F, 37°C, pH 7.0); Bacillus thermoproteolyticus [Matsumiya 2004]
- 24.4 s-1 for N-carbobenzoxy-L-Asp-L-Phe-methyl ester (mutant enzyme D150A, at pH 7.5, at 25°C); Bacillus thermoproteolyticus [Kusano 2010a]
- 26.67 s-1 for N-benzyloxycarbonyl-Gly-L-Leu amide (recombinant mutant L155A/I156N, pH 7.0, 37°C); Bacillus sp. (in: Bacteria) [Matsumiya 2011]
- 3.2 s-1 for L-phenylalanine methyl ester (mutant enzyme D150W, at pH 7.5, at 25°C); Bacillus thermoproteolyticus [Kusano 2010a]
- 3.2 s-1 for N-carbobenzoxy-L-aspartic acid (mutant enzyme D150W, at pH 7.5, at 25°C); Bacillus thermoproteolyticus [Kusano 2010a]
- 3.3 s-1 for N-carbobenzoxy-L-Asp-L-Phe methyl ester (mutant enzyme S53D/L155A/G8C/N60C/S65P, in 40 mM HEPES-NaOH buffer at pH 7.5 containing 10 mM CaCl2, at 25°C); Bacillus thermoproteolyticus [Kusano 2010b]
- 3.3 s-1 for N-carbobenzoxy-L-Asp-L-Phe methyl ester (pH 7.0, 25°C, recombinant mutant G8C/N60C/S65P); Bacillus thermoproteolyticus [Yasukawa 2007a]
- 3.3 s-1 for N-carbobenzoxy-L-Asp-L-Phe methyl ester (pH 7.5, 25°C, recombinant mutant Q225D); Bacillus thermoproteolyticus [Tatsumi 2007]
- 3.4 s-1 for N-carbobenzoxy-L-Asp-L-Phe methyl ester (pH 7.0, 25°C, recombinant wild-type enzyme); Bacillus thermoproteolyticus [Yasukawa 2007a]
- 3.6 s-1 for N-carbobenzoxy-L-Asp-L-Phe methyl ester (pH 7.5, 25°C, recombinant mutant Q225R); Bacillus thermoproteolyticus [Tatsumi 2007]
- 3.7 s-1 for N-carbobenzoxy-L-Asp-L-Phe methyl ester (pH 7.5, 25°C, recombinant mutant Q128K); Bacillus thermoproteolyticus [Tatsumi 2007]
- 3.8 s-1 for N-carbobenzoxy-L-Asp-L-Phe methyl ester (pH 7.5, 25°C, recombinant enzyme); Bacillus thermoproteolyticus [Inouye 2006]
- 3.8 s-1 for N-carbobenzoxy-L-Asp-L-Phe methyl ester (pH 7.5, 25°C, recombinant mutant Q128A); Bacillus thermoproteolyticus [Tatsumi 2007]
- 3.8 s-1 for N-carbobenzoxy-L-Asp-L-Phe methyl ester (pH 7.5, 25°C, recombinant wild-type enzyme); Bacillus thermoproteolyticus [Inouye 2007b]
- 362-605 s-1 for Benzyloxycarbonyl-Phe-Leu-Ala (depending on mode of preparation of the form of enzyme); Bacillus thermoproteolyticus [Morgan 1978]
- 4.3 s-1 for N-carbobenzoxy-L-Asp-L-Phe methyl ester (pH 7.5, 25°C, native enzyme); Bacillus thermoproteolyticus [Inouye 2006]
- 4.3 s-1 for N-carbobenzoxy-L-Asp-L-Phe methyl ester (pH 7.5, 25°C, native wild-type enzyme); Bacillus thermoproteolyticus [Inouye 2007b]
- 4.3 s-1 for N-carbobenzoxy-L-Asp-L-Phe methyl ester (pH 7.5, 25°C, recombinant mutants Q128E and Q225E); Bacillus thermoproteolyticus [Tatsumi 2007]
- 4.7 s-1 for N-carbobenzoxy-L-Asp-L-Phe methyl ester (pH 7.5, 25°C, recombinant wild-type enzyme and mutant Q225K); Bacillus thermoproteolyticus [Tatsumi 2007]
- 4.8 s-1 for N-benzyloxycarbonyl-L-Asp-L-Phe-methyl ester (recombinant mutant G117R, pH 7.5, 25°C); Bacillus thermoproteolyticus [Menach 2010]
- 4.9 s-1 for L-phenylalanine methyl ester (mutant enzyme I168A, at pH 7.5, at 25°C); Bacillus thermoproteolyticus [Kusano 2010a]
- 4.9 s-1 for N-carbobenzoxy-L-aspartic acid (mutant enzyme I168A, at pH 7.5, at 25°C); Bacillus thermoproteolyticus [Kusano 2010a]
- 407-968 s-1 for Benzyloxycarbonyl-Gly-Phe-Leu-Ala (depending on mode of preparation of the form of enzyme); Bacillus thermoproteolyticus [Morgan 1978]
- 48.33 s-1 for N-benzyloxycarbonyl-Gly-L-Leu amide (recombinant mutant L155S/I156N, pH 7.0, 37°C); Bacillus sp. (in: Bacteria) [Matsumiya 2011]
- 49.4 s-1 for N-carbobenzoxy-L-Asp-L-Phe-methyl ester (mutant enzyme D150W, at pH 7.5, at 25°C); Bacillus thermoproteolyticus [Kusano 2010a]
- 5.4 s-1 for N-carbobenzoxy-L-Asp-L-Phe methyl ester (mutant enzyme G8C/N60C/S65P, in 40 mM HEPES-NaOH buffer at pH 7.5 containing 10 mM CaCl2, at 25°C); Bacillus thermoproteolyticus [Kusano 2010b]
- 5.4 s-1 for N-carbobenzoxy-L-aspartyl-L-phenylalanine methyl ester (purified recombinant mutant N116T, pH 7.5, 25°C); Bacillus thermoproteolyticus [Menach 2012]
- 5.7 s-1 for 5,6-carboxyfluorescein-PSVAGLAGGC(Alexa Fluor 647)-NH2 (pH 7.4, 30°C); Geobacillus stearothermophilus [Ripp 2018]
- 5.9 s-1 for N-carbobenzoxy-L-Asp-L-Phe methyl ester (wild type enzyme, in 40 mM HEPES-NaOH buffer at pH 7.5 containing 10 mM CaCl2, at 25°C); Bacillus thermoproteolyticus [Kusano 2010b]
- 51.6 s-1 for N-carbobenzoxy-Gly-L-Leu-NH2 (wild-type, 37°C, pH 7.0); Bacillus thermoproteolyticus [Matsumiya 2004]
- 51.67 s-1 for N-benzyloxycarbonyl-Gly-L-Leu amide (recombinant wild-type enzyme, pH 7.0, 37°C); Bacillus sp. (in: Bacteria) [Matsumiya 2011]
- 6.08 s-1 for GFSA (pH 8.0, 37°C, 5 M glycerol, product GF); Bacillus thermoproteolyticus [Ligne 1997]
- 6.3 s-1 for N-carbobenzoxy-L-Asp-L-Phe methyl ester (mutant enzyme L155A/G8C/N60C/S65P, in 40 mM HEPES-NaOH buffer at pH 7.5 containing 10 mM CaCl2, at 25°C); Bacillus thermoproteolyticus [Kusano 2010b]
- 6.4 s-1 for N-carbobenzoxy-L-Asp-L-Phe methyl ester (mutant enzyme S53D/L155A, in 40 mM HEPES-NaOH buffer at pH 7.5 containing 10 mM CaCl2, at 25°C); Bacillus thermoproteolyticus [Kusano 2010b]
- 6.7 s-1 for N-carbobenzoxy-L-Asp-L-Phe methyl ester (pH 7.0, 25°C, recombinant mutant L144S); Bacillus thermoproteolyticus [Yasukawa 2007a]
- 6.7 s-1 for N-carbobenzoxy-L-aspartyl-L-phenylalanine methyl ester (purified recombinant mutant N116A, pH 7.5, 25°C); Bacillus thermoproteolyticus [Menach 2012]
- 6.9 s-1 for N-[3-(2-furyl)acryloyl]-Gly-L-Leu amide (mutant enzyme S53D, in 40 mM HEPES-NaOH buffer at pH 7.5 containing 10 mM CaCl2, at 25°C); Bacillus thermoproteolyticus [Kusano 2010b]
- 7 s-1 for N-carbobenzoxy-L-Asp-L-Phe methyl ester (pH 7.0, 25°C, recombinant mutant G8C/N60C/S65P/L144S); Bacillus thermoproteolyticus [Yasukawa 2007a]
- 7.1 s-1 for N-carbobenzoxy-L-aspartyl-L-phenylalanine methyl ester (purified recombinant mutant N116Q, pH 7.5, 25°C); Bacillus thermoproteolyticus [Menach 2012]
- 7.4 s-1 for N-carbobenzoxy-L-Asp-L-Phe methyl ester (mutant enzyme S53D/G8C/N60C/S65P, in the absence of 4 M NaCl, in 40 mM HEPES-NaOH buffer at pH 7.5 containing 10 mM CaCl2, at 25°C); Bacillus thermoproteolyticus [Kusano 2010b]
- 7.7 s-1 for N-carbobenzoxy-L-Asp-L-Phe methyl ester (mutant enzyme I168A, in 40 mM HEPES-NaOH buffer at pH 7.5 containing 10 mM CaCl2, at 25°C); Bacillus thermoproteolyticus [Kusano 2010b]
- 7.7 s-1 for N-carbobenzoxy-L-aspartyl-L-phenylalanine methyl ester (purified recombinant wild-type enzyme, pH 7.5, 25°C); Bacillus thermoproteolyticus [Menach 2012]
- 7.82 s-1 for 5,6-carboxyfluorescein-PSVAGLAGGC(Cy5)-NH2 (pH 7.4, 30°C); Geobacillus stearothermophilus [Ripp 2018]
- 7.9 s-1 for N-benzyloxycarbonyl-L-Asp-L-Phe-methyl ester (recombinant wild-type enzyme, pH 7.5, 25°C); Bacillus thermoproteolyticus [Menach 2010]
- 8.4 s-1 for N-benzyloxycarbonyl-L-Asp-L-Phe-methyl ester (recombinant mutant G117K, pH 7.5, 25°C); Bacillus thermoproteolyticus [Menach 2010]
- 8.7 s-1 for N-carbobenzoxy-L-Asp-L-Phe methyl ester (mutant enzyme L155A, in the absence of 4 M NaCl, in 40 mM HEPES-NaOH buffer at pH 7.5 containing 10 mM CaCl2, at 25°C); Bacillus thermoproteolyticus [Kusano 2010b]
- 80 s-1 for N-benzyloxycarbonyl-Gly-L-Leu amide (recombinant mutant L155A, pH 7.0, 37°C); Bacillus sp. (in: Bacteria) [Matsumiya 2011]
- 80 s-1 for N-carbobenzoxy-Gly-L-Leu-NH2 (mutant L155A, 37°C, pH 7.0); Bacillus thermoproteolyticus [Matsumiya 2004]
- 861-951 s-1 for Benzyloxycarbonyl-(4-nitro)Phe-Leu-Ala (depending on mode of preparation of the form of enzyme); Bacillus thermoproteolyticus [Morgan 1978]
- 9.4 s-1 for N-carbobenzoxy-L-Asp-L-Phe methyl ester (mutant enzyme L144S, in 40 mM HEPES-NaOH buffer at pH 7.5 containing 10 mM CaCl2, at 25°C); Bacillus thermoproteolyticus [Kusano 2010b]
- 9.5 s-1 for N-carbobenzoxy-L-Asp-L-Phe-methyl ester (wild type enzyme, at pH 7.5, at 25°C); Bacillus thermoproteolyticus [Kusano 2010a]

kcat/KM:
- 0.23 mM-1 s-1 for N-[3-(2-furyl)acryloyl]-Gly-L-Leu amide (mutant enzyme S53D/L155A/G8C/N60C/S65P, in the absence of 4 M NaCl, in 40 mM HEPES-NaOH buffer at pH 7.5 containing 10 mM CaCl2, at 25°C); Bacillus thermoproteolyticus [Kusano 2010b]
- 0.26 mM-1 s-1 for N-[3-(2-furyl)acryloyl]-Gly-L-Leu amide (mutant enzyme L155A, in the absence of 4 M NaCl, in 40 mM HEPES-NaOH buffer at pH 7.5 containing 10 mM CaCl2, at 25°C); Bacillus thermoproteolyticus [Kusano 2010b]
- 0.29 mM-1 s-1 for N-[3-(2-furyl)acryloyl]-Gly-L-Leu amide (mutant enzyme G8C/N60C/S65P, in the absence of 4 M NaCl, in 40 mM HEPES-NaOH buffer at pH 7.5 containing 10 mM CaCl2, at 25°C); Bacillus thermoproteolyticus [Kusano 2010b]
- 0.29 mM-1 s-1 for N-[3-(2-furyl)acryloyl]-Gly-L-Leu amide (wild type enzyme, in the absence of 4 M NaCl, in 40 mM HEPES-NaOH buffer at pH 7.5 containing 10 mM CaCl2, at 25°C); Bacillus thermoproteolyticus [Kusano 2010b]
- 0.31 mM-1 s-1 for N-[3-(2-furyl)acryloyl]-Gly-L-Leu amide (mutant enzyme S53D/G8C/N60C/S65P, in the absence of 4 M NaCl, in 40 mM HEPES-NaOH buffer at pH 7.5 containing 10 mM CaCl2, at 25°C); Bacillus thermoproteolyticus [Kusano 2010b]
- 0.32 mM-1 s-1 for N-[3-(2-furyl)acryloyl]-Gly-L-Leu amide (mutant enzyme S53D, in the absence of 4 M NaCl, in 40 mM HEPES-NaOH buffer at pH 7.5 containing 10 mM CaCl2, at 25°C); Bacillus thermoproteolyticus [Kusano 2010b]
- 0.33 mM-1 s-1 for N-[3-(2-furyl)acryloyl]-Gly-L-Leu amide (mutant enzyme S53D/L155A, in the absence of 4 M NaCl, in 40 mM HEPES-NaOH buffer at pH 7.5 containing 10 mM CaCl2, at 25°C); Bacillus thermoproteolyticus [Kusano 2010b]
- 0.34 mM-1 s-1 for N-[3-(2-furyl)acryloyl]-Gly-L-Leu amide (mutant enzyme L155A/G8C/N60C/S65P, in the absence of 4 M NaCl, in 40 mM HEPES-NaOH buffer at pH 7.5 containing 10 mM CaCl2, at 25°C); Bacillus thermoproteolyticus [Kusano 2010b]
- 0.62 mM-1 s-1 for N-[3-(2-furyl)acryloyl]-Gly-L-Leu amide (mutant enzyme I168A, in the absence of 4 M NaCl, in 40 mM HEPES-NaOH buffer at pH 7.5 containing 10 mM CaCl2, at 25°C); Bacillus thermoproteolyticus [Kusano 2010b]
- 0.79 mM-1 s-1 for N-[3-(2-furyl)acryloyl]-Gly-L-Leu amide (mutant enzyme D150E, in the absence of 4 M NaCl, in 40 mM HEPES-NaOH buffer at pH 7.5 containing 10 mM CaCl2, at 25°C); Bacillus thermoproteolyticus [Kusano 2010b]
- 1.03 mM-1 s-1 for N-benzyloxycarbonyl-Gly-L-Leu amide (recombinant mutant L155A/I156V, pH 7.0, 37°C); Bacillus sp. (in: Bacteria) [Matsumiya 2011]
- 1.5 mM-1 s-1 for N-carbobenzoxy-L-Asp-L-Phe-methyl ester (mutant enzyme F114A, at pH 7.5, at 25°C); Bacillus thermoproteolyticus [Kusano 2010a]
- 1.82 mM-1 s-1 for N-[3-(2-furyl)acryloyl]-Gly-L-Leu amide (mutant enzyme L144S, in the absence of 4 M NaCl, in 40 mM HEPES-NaOH buffer at pH 7.5 containing 10 mM CaCl2, at 25°C); Bacillus thermoproteolyticus [Kusano 2010b]
- 10 mM-1 s-1 for N-carbobenzoxy-L-Asp-L-Phe methyl ester (mutant enzyme G8C/N60C/S65P, in 40 mM HEPES-NaOH buffer at pH 7.5 containing 10 mM CaCl2, at 25°C); Bacillus thermoproteolyticus [Kusano 2010b]
- 11 mM-1 s-1 for N-carbobenzoxy-L-aspartyl-L-phenylalanine methyl ester (purified recombinant mutant N116T, pH 7.5, 25°C); Bacillus thermoproteolyticus [Menach 2012]
- 11.7 mM-1 s-1 for N-[3-(2-furyl)acryloyl]-Gly-L-Leu amide (mutant enzyme L144S/D150E/S53D, in the presence of 4 M NaCl, in 40 mM HEPES-NaOH buffer at pH 7.5 containing 10 mM CaCl2, at 25°C); Bacillus thermoproteolyticus [Kusano 2010b]
- 11.7 mM-1 s-1 for N-carbobenzoxy-L-Asp-L-Phe-methyl ester (mutant enzyme D150A, at pH 7.5, at 25°C); Bacillus thermoproteolyticus [Kusano 2010a]
- 117 mM-1 s-1 for N-[3-(2-furyl)acryloyl]-glycyl-L-leucine amide (purified recombinant mutant N116D, pH 7.5, 25°C); Bacillus thermoproteolyticus [Menach 2012]
- 12 mM-1 s-1 for N-benzyloxycarbonyl-Gly-L-Leu amide (recombinant mutant L155S/I156V, pH 7.0, 37°C); Bacillus sp. (in: Bacteria) [Matsumiya 2011]
- 12.67 mM-1 s-1 for N-benzyloxycarbonyl-Gly-L-Leu amide (recombinant mutant L155S, pH 7.0, 37°C); Bacillus sp. (in: Bacteria) [Matsumiya 2011]
- 13.1 mM-1 s-1 for 5,6-carboxyfluorescein-PAGLAC(Alexa Fluor 647)-NH2 (pH 7.4, 30°C); Geobacillus stearothermophilus [Ripp 2018]
- 13.7 mM-1 s-1 for N-carbobenzoxy-L-Asp-L-Phe-methyl ester (mutant enzyme N227H, at pH 7.5, at 25°C); Bacillus thermoproteolyticus [Kusano 2010a]
- 14.7 mM-1 s-1 for N-benzyloxycarbonyl-L-Asp-L-Phe-methyl ester (recombinant mutant G117K, pH 7.5, 25°C); Bacillus thermoproteolyticus [Menach 2010]
- 15 mM-1 s-1 for N-[3-(2-furyl)acryloyl]-glycyl-L-leucine amide (recombinant mutant G117R, pH 7.5, 25°C); Bacillus thermoproteolyticus [Menach 2010]
- 154.2 mM-1 s-1 for 5,6-carboxyfluorescein-PAGLAC(Cy5)-NH2 (pH 7.4, 30°C); Geobacillus stearothermophilus [Ripp 2018]
- 16 mM-1 s-1 for N-[3-(2-furyl)acryloyl]-glycyl-L-leucine amide (recombinant mutant G117K, pH 7.5, 25°C); Bacillus thermoproteolyticus [Menach 2010]
- 16 mM-1 s-1 for N-carbobenzoxy-L-Asp-L-Phe-methyl ester (mutant enzyme I168A, at pH 7.5, at 25°C); Bacillus thermoproteolyticus [Kusano 2010a]
- 16 mM-1 s-1 for N-carbobenzoxy-L-aspartyl-L-phenylalanine methyl ester (purified recombinant mutant N116A, pH 7.5, 25°C); Bacillus thermoproteolyticus [Menach 2012]
- 16.8 mM-1 s-1 for N-carbobenzoxy-L-Asp-L-Phe methyl ester (mutant enzyme I168A, in 40 mM HEPES-NaOH buffer at pH 7.5 containing 10 mM CaCl2, at 25°C); Bacillus thermoproteolyticus [Kusano 2010b]
- 18.8 mM-1 s-1 for N-benzyloxycarbonyl-L-Asp-L-Phe-methyl ester (recombinant wild-type enzyme, pH 7.5, 25°C); Bacillus thermoproteolyticus [Menach 2010]
- 19 mM-1 s-1 for N-carbobenzoxy-L-aspartyl-L-phenylalanine methyl ester (purified recombinant mutant N116Q, pH 7.5, 25°C); Bacillus thermoproteolyticus [Menach 2012]
- 2 mM-1 s-1 for N-benzyloxycarbonyl-Gly-L-Leu amide (recombinant mutant L155A/I156N, pH 7.0, 37°C); Bacillus sp. (in: Bacteria) [Matsumiya 2011]
- 2.04 mM-1 s-1 for N-[3-(2-furyl)acryloyl]-Gly-L-Leu amide (mutant enzyme L144S/D150E, in the absence of 4 M NaCl, in 40 mM HEPES-NaOH buffer at pH 7.5 containing 10 mM CaCl2, at 25°C); Bacillus thermoproteolyticus [Kusano 2010b]
- 2.1 mM-1 s-1 for N-[3-(2-furyl)acryloyl]-Gly-L-Leu amide (mutant enzyme L155A, in the presence of 4 M NaCl, in 40 mM HEPES-NaOH buffer at pH 7.5 containing 10 mM CaCl2, at 25°C); Bacillus thermoproteolyticus [Kusano 2010b]
- 2.49 mM-1 s-1 for N-[3-(2-furyl)acryloyl]-Gly-L-Leu amide (mutant enzyme L144S/D150E/S53D, in the absence of 4 M NaCl, in 40 mM HEPES-NaOH buffer at pH 7.5 containing 10 mM CaCl2, at 25°C); Bacillus thermoproteolyticus [Kusano 2010b]
- 20 mM-1 s-1 for N-carbobenzoxy-L-aspartyl-L-phenylalanine methyl ester (purified recombinant wild-type enzyme, pH 7.5, 25°C); Bacillus thermoproteolyticus [Menach 2012]
- 23 mM-1 s-1 for N-carbobenzoxy-L-Asp-L-Phe-methyl ester (mutant enzyme D150W, at pH 7.5, at 25°C); Bacillus thermoproteolyticus [Kusano 2010a]
- 23.9 mM-1 s-1 for N-benzyloxycarbonyl-L-Asp-L-Phe-methyl ester (recombinant mutant G117E, pH 7.5, 25°C); Bacillus thermoproteolyticus [Menach 2010]
- 24.3 mM-1 s-1 for N,N'-diBoc-dityrosyl-(Phe-isoniazid)2 (pH 7.5, 37°C); Bacillus thermoproteolyticus [Kim 2015]
- 255.2 mM-1 s-1 for 5,6-carboxyfluorescein-PVAGLAGC(Cy5)-NH2 (pH 7.4, 30°C); Geobacillus stearothermophilus [Ripp 2018]
- 26 mM-1 s-1 for N-[3-(2-furyl)acryloyl]-glycyl-L-leucine amide (purified recombinant mutant N116T, pH 7.5, 25°C); Bacillus thermoproteolyticus [Menach 2012]
- 27 mM-1 s-1 for N-carbobenzoxy-L-aspartyl-L-phenylalanine methyl ester (purified recombinant mutant N116D, pH 7.5, 25°C); Bacillus thermoproteolyticus [Menach 2012]
- 27.6 mM-1 s-1 for N-carbobenzoxy-L-Asp-L-Phe-methyl ester (mutant enzyme D150E, at pH 7.5, at 25°C); Bacillus thermoproteolyticus [Kusano 2010a]
- 3 mM-1 s-1 for N-[3-(2-furyl)acryloyl]-Gly-L-Leu amide (mutant enzyme I168A, in the presence of 4 M NaCl, in 40 mM HEPES-NaOH buffer at pH 7.5 containing 10 mM CaCl2, at 25°C); Bacillus thermoproteolyticus [Kusano 2010b]
- 3.2 mM-1 s-1 for N-[3-(2-furyl)acryloyl]-Gly-L-Leu amide (mutant enzyme S53D/L155A, in the presence of 4 M NaCl, in 40 mM HEPES-NaOH buffer at pH 7.5 containing 10 mM CaCl2, at 25°C); Bacillus thermoproteolyticus [Kusano 2010b]
- 3.3 mM-1 s-1 for N-[3-(2-furyl)acryloyl]-Gly-L-Leu amide (mutant enzyme S53D/L155A/G8C/N60C/S65P, in the presence of 4 M NaCl, in 40 mM HEPES-NaOH buffer at pH 7.5 containing 10 mM CaCl2, at 25°C); Bacillus thermoproteolyticus [Kusano 2010b]
- 3.5 mM-1 s-1 for N-[3-(2-furyl)acryloyl]-Gly-L-Leu amide (mutant enzyme G8C/N60C/S65P, in the presence of 4 M NaCl, in 40 mM HEPES-NaOH buffer at pH 7.5 containing 10 mM CaCl2, at 25°C); Bacillus thermoproteolyticus [Kusano 2010b]
- 3.67 mM-1 s-1 for N-benzyloxycarbonyl-Gly-L-Leu amide (recombinant wild-type enzyme, pH 7.0, 37°C); Bacillus sp. (in: Bacteria) [Matsumiya 2011]
- 3.8 mM-1 s-1 for N-[3-(2-furyl)acryloyl]-Gly-L-Leu amide (wild type enzyme, in the presence of 4 M NaCl, in 40 mM HEPES-NaOH buffer at pH 7.5 containing 10 mM CaCl2, at 25°C); Bacillus thermoproteolyticus [Kusano 2010b]
- 3.9 mM-1 s-1 for N-[3-(2-furyl)acryloyl]-Gly-L-Leu amide (mutant enzyme S53D, in the presence of 4 M NaCl, in 40 mM HEPES-NaOH buffer at pH 7.5 containing 10 mM CaCl2, at 25°C); Bacillus thermoproteolyticus [Kusano 2010b]
- 31 mM-1 s-1 for N-[3-(2-furyl)acryloyl]-glycyl-L-leucine amide (purified recombinant mutant N116A, pH 7.5, 25°C); Bacillus thermoproteolyticus [Menach 2012]
- 33 mM-1 s-1 for N-[3-(2-furyl)acryloyl]-glycyl-L-leucine amide (recombinant mutant G117E, pH 7.5, 25°C); Bacillus thermoproteolyticus [Menach 2010]
- 33.1 mM-1 s-1 for N-carbobenzoxy-L-Asp-L-Phe methyl ester (mutant enzyme D150E, in 40 mM HEPES-NaOH buffer at pH 7.5 containing 10 mM CaCl2, at 25°C); Bacillus thermoproteolyticus [Kusano 2010b]
- 37 mM-1 s-1 for N-[3-(2-furyl)acryloyl]-glycyl-L-leucine amide (purified recombinant mutant N116Q, pH 7.5, 25°C); Bacillus thermoproteolyticus [Menach 2012]
- 37 mM-1 s-1 for N-[3-(2-furyl)acryloyl]-glycyl-L-leucine amide (purified recombinant wild-type enzyme, pH 7.5, 25°C); Bacillus thermoproteolyticus [Menach 2012]
- 4 mM-1 s-1 for N-[3-(2-furyl)acryloyl]-Gly-L-Leu amide (mutant enzyme D150E, in the presence of 4 M NaCl, in 40 mM HEPES-NaOH buffer at pH 7.5 containing 10 mM CaCl2, at 25°C); Bacillus thermoproteolyticus [Kusano 2010b]
- 4 mM-1 s-1 for N-[3-(2-furyl)acryloyl]-Gly-L-Leu amide (mutant enzyme S53D/G8C/N60C/S65P, in the presence of 4 M NaCl, in 40 mM HEPES-NaOH buffer at pH 7.5 containing 10 mM CaCl2, at 25°C); Bacillus thermoproteolyticus [Kusano 2010b]
- 4 mM-1 s-1 for N-benzyloxycarbonyl-Gly-L-Leu amide (recombinant mutant L155A, pH 7.0, 37°C); Bacillus sp. (in: Bacteria) [Matsumiya 2011]
- 4 mM-1 s-1 for N-benzyloxycarbonyl-Gly-L-Leu amide (recombinant mutant L155S/I156N, pH 7.0, 37°C); Bacillus sp. (in: Bacteria) [Matsumiya 2011]
- 4.3 mM-1 s-1 for N-[3-(2-furyl)acryloyl]-Gly-L-Leu amide (mutant enzyme L155A/G8C/N60C/S65P, in the presence of 4 M NaCl, in 40 mM HEPES-NaOH buffer at pH 7.5 containing 10 mM CaCl2, at 25°C); Bacillus thermoproteolyticus [Kusano 2010b]
- 40 mM-1 s-1 for N-[3-(2-furyl)acryloyl]-glycyl-L-leucine amide (recombinant wild-type enzyme, pH 7.5, 25°C); Bacillus thermoproteolyticus [Menach 2010]
- 444.3 mM-1 s-1 for 5,6-carboxyfluorescein-PSVAGLAGGC(Cy5)-NH2 (pH 7.4, 30°C); Geobacillus stearothermophilus [Ripp 2018]
- 49.7 mM-1 s-1 for N-carbobenzoxy-L-Asp-L-Phe methyl ester (mutant enzyme L144S, in 40 mM HEPES-NaOH buffer at pH 7.5 containing 10 mM CaCl2, at 25°C); Bacillus thermoproteolyticus [Kusano 2010b]
- 6 mM-1 s-1 for N-[3-(2-furyl)acryloyl]-Gly-L-Leu amide (mutant enzyme L144S/D150E, in the presence of 4 M NaCl, in 40 mM HEPES-NaOH buffer at pH 7.5 containing 10 mM CaCl2, at 25°C); Bacillus thermoproteolyticus [Kusano 2010b]
- 6 mM-1 s-1 for N-carbobenzoxy-L-Asp-L-Phe methyl ester (mutant enzyme S53D/L155A/G8C/N60C/S65P, in 40 mM HEPES-NaOH buffer at pH 7.5 containing 10 mM CaCl2, at 25°C); Bacillus thermoproteolyticus [Kusano 2010b]
- 6.6 mM-1 s-1 for N-[3-(2-furyl)acryloyl]-Gly-L-Leu amide (mutant enzyme L144S, in the presence of 4 M NaCl, in 40 mM HEPES-NaOH buffer at pH 7.5 containing 10 mM CaCl2, at 25°C); Bacillus thermoproteolyticus [Kusano 2010b]
- 6.7 mM-1 s-1 for N-carbobenzoxy-L-Asp-L-Phe methyl ester (mutant enzyme L155A, in the absence of 4 M NaCl, in 40 mM HEPES-NaOH buffer at pH 7.5 containing 10 mM CaCl2, at 25°C); Bacillus thermoproteolyticus [Kusano 2010b]
- 60.3 mM-1 s-1 for N,N'-diBoc-dityrosyl-(Ile-isoniazid)2 (pH 7.5, 37°C); Bacillus thermoproteolyticus [Kim 2015]
- 7.5 mM-1 s-1 for N-carbobenzoxy-L-Asp-L-Phe methyl ester (mutant enzyme L155A/G8C/N60C/S65P, in 40 mM HEPES-NaOH buffer at pH 7.5 containing 10 mM CaCl2, at 25°C); Bacillus thermoproteolyticus [Kusano 2010b]
- 7.9 mM-1 s-1 for N-carbobenzoxy-L-Asp-L-Phe methyl ester (mutant enzyme S53D/G8C/N60C/S65P, in the absence of 4 M NaCl, in 40 mM HEPES-NaOH buffer at pH 7.5 containing 10 mM CaCl2, at 25°C); Bacillus thermoproteolyticus [Kusano 2010b]
- 73.5 mM-1 s-1 for 5,6-carboxyfluorescein-PSVAGLAGGC(Alexa Fluor 647)-NH2 (pH 7.4, 30°C); Geobacillus stearothermophilus [Ripp 2018]
- 9 mM-1 s-1 for N-[3-(2-furyl)acryloyl]-Gly-L-Leu amide (mutant enzyme S53D, in 40 mM HEPES-NaOH buffer at pH 7.5 containing 10 mM CaCl2, at 25°C); Bacillus thermoproteolyticus [Kusano 2010b]
- 9.2 mM-1 s-1 for N-carbobenzoxy-L-Asp-L-Phe methyl ester (mutant enzyme S53D/L155A, in 40 mM HEPES-NaOH buffer at pH 7.5 containing 10 mM CaCl2, at 25°C); Bacillus thermoproteolyticus [Kusano 2010b]
- 9.3 mM-1 s-1 for N-carbobenzoxy-L-Asp-L-Phe-methyl ester (wild type enzyme, at pH 7.5, at 25°C); Bacillus thermoproteolyticus [Kusano 2010a]
- 9.4 mM-1 s-1 for N-carbobenzoxy-L-Asp-L-Phe methyl ester (wild type enzyme, in 40 mM HEPES-NaOH buffer at pH 7.5 containing 10 mM CaCl2, at 25°C); Bacillus thermoproteolyticus [Kusano 2010b]
- 9.6 mM-1 s-1 for N-benzyloxycarbonyl-L-Asp-L-Phe-methyl ester (recombinant mutant G117R, pH 7.5, 25°C); Bacillus thermoproteolyticus [Menach 2010]
- 96.2 mM-1 s-1 for N-carbobenzoxy-L-Asp-L-Phe methyl ester (mutant enzyme L144S/D150E/S53D, in 40 mM HEPES-NaOH buffer at pH 7.5 containing 10 mM CaCl2, at 25°C); Bacillus thermoproteolyticus [Kusano 2010b]
- 99 mM-1 s-1 for N-carbobenzoxy-L-Asp-L-Phe methyl ester (mutant enzyme L144S/D150E, in 40 mM HEPES-NaOH buffer at pH 7.5 containing 10 mM CaCl2, at 25°C); Bacillus thermoproteolyticus [Kusano 2010b]

Enzyme: EC 3.4.24.27: thermolysin.

References:
[Nurul Alam 1996] Nurul Alam, M.; Tadasa, K.; Kayahara, H. Kinetic behavior of activation of thermolysin by normal alcohols (1996), Biotechnol. Lett., 18, 45-50.
[Inagaki 1994] Inagaki, T.; Tadasa, K.; Kayahara, H. Modification effects of organic solvents on microenvironment of the enzyme in thermolysin-catalyzed peptide synthesis of N-(benzyloxycarbonyl)-L-phenylalanyl-L-phenylalanine methyl ester (1994), Biosci. Biotechnol. Biochem., 58, 1439-1442.
[Yang 1994] Yang, J.J.; van Wart, H.E. Kinetics of hydrolysis of dansyl peptide substrates by thermolysin: analysis of fluorescence changes and determination of steady-state kinetic parameters (1994), Biochemistry, 33, 6508-6515.
[Morgan 1978] Morgan, G.; Fruton, J.S. Kinetics of the action of thermolysin on peptide substrates (1978), Biochemistry, 17, 3562-3568.
[Hersh 1986] Hersh, L.B.; Morihara, K. Comparison of the subsite specificity of the mammalian neutral endopeptidase 24.11 (enkephalinase) to the bacterial neutral endopeptidase thermolysin (1986), J. Biol. Chem., 261, 6433-6437.
[Marie-Claire 1997] Marie-Claire, C.; Ruffet, E.; Antonczak, S.; Beaumont, A.; O'Donohue, M.; Roques, B.P.; Fournie-Zaluski, M.C. Evidence by site-directed mutagenesis that arginine 203 of thermolysin and arginine 717 of neprilysin (neutral endopeptidase) play equivalent critical roles in substrate hydrolysis and inhibitor binding (1997), Biochemistry, 36, 13938-13945.
[Ligne 1997] Ligne, T.; Pauthe, E.; Monti, J.P.; Gacel, G.; Larreta-Garde, V. Additional data about thermolysin specificity in buffer- and glycerol-containing media (1997), Biochim. Biophys. Acta, 1337, 143-148.
[Marie-Claire 1998] Marie-Claire, C.; Ruffet, E.; Tiraboschi, G.; Fournie-Zaluski, M.C. Differences in transition state stabilization between thermolysin (EC 3.4.24.27) and neprilysin (EC 3.4.24.11) (1998), FEBS Lett., 438, 215-219.
[Matsumiya 2004] Matsumiya, Y.; Nishikawa, K.; Aoshima, H.; Inouye, K.; Kubo, M. Analysis of autodegradation sites of thermolysin and enhancement of its thermostability by modifying Leu155 at an autodegradation site (2004), J. Biochem., 135, 547-553.
[Inouye 2006] Inouye, K.; Minoda, M.; Takita, T.; Sakurama, H.; Hashida, Y.; Kusano, M.; Yasukawa, K. Extracellular production of recombinant thermolysin expressed in Escherichia coli, and its purification and enzymatic characterization (2006), Protein Expr. Purif., 46, 248-255.
[Yasukawa 2007a] Yasukawa, K.; Inouye, K. Improving the activity and stability of thermolysin by site-directed mutagenesis (2007), Biochim. Biophys. Acta, 1774, 1281-1288.
[Inouye 2007b] Inouye, K.; Kusano, M.; Hashida, Y.; Minoda, M.; Yasukawa, K. Engineering, expression, purification, and production of recombinant thermolysin (2007), Biotechnol. Annu. Rev., 13, 43-64.
[Tatsumi 2007] Tatsumi, C.; Hashida, Y.; Yasukawa, K.; Inouye, K. Effects of site-directed mutagenesis of the surface residues Gln128 and Gln225 of thermolysin on its catalytic activity (2007), J. Biochem., 141, 835-842.
[Marguerre 2009] Marguerre, A.K.; Kraemer, R. Lanthanide-based fluorogenic peptide substrate for the highly sensitive detection of thermolysin (2009), Bioorg. Med. Chem. Lett., 19, 5757-5759.
[Kusano 2010a] Kusano, M.; Yasukawa, K.; Inouye, K. Synthesis of N-carbobenzoxy-L-aspartyl-L-phenylalanine methyl ester catalyzed by thermolysin variants with improved activity (2010), Enzyme Microb. Technol., 46, 320-325.
[Kusano 2010b] Kusano, M.; Yasukawa, K.; Inouye, K. Effects of the mutational combinations on the activity and stability of thermolysin (2010), J. Biotechnol., 147, 7-16.
[Matsumiya 2011] Matsumiya, Y.; Murata, N.; Inouye, K.; Kubo, M. Further stabilization of Leu155 mutant thermolysins by mutation of an autodegradation site (2011), Appl. Biochem. Biotechnol., 166, 735-743.
[Menach 2010] Menach, E.; Yasukawa, K.; Inouye, K. Effects of site-directed mutagenesis of the loop residue of the N-terminal domain Gly117 of thermolysin on its catalytic activity (2010), Biosci. Biotechnol. Biochem., 74, 2457-2462.
[Menach 2012] Menach, E.; Yasukawa, K.; Inouye, K. Effects of site-directed mutagenesis of Asn116 in the beta-hairpin of the N-terminal domain of thermolysin on its activity and stability (2012), J. Biochem., 152, 231-239.
[Kim 2015] Kim, C.; Lee, D.; Lee, C.; Ahn, I. Dityrosine-based substrates for the selective and sensitive assay of thermolysin (2015), J. Ind. Eng. Chem., 21, 248-253.
[Ripp 2018] Ripp, S.; Turunen, P.; Minot, E.D.; Rowan, A.E.; Blank, K.G. Deciphering design principles of Foerster resonance energy transfer-based protease substrates thermolysin-like protease from Geobacillus stearothermophilus as a test case (2018), ACS Omega, 3, 4148-4156 .